valproate β-oxidation

Organisms with evidence: Pseudomonas putida KT2440, Cupriavidus necator
Source: MetaCyc
The source copy stores no step order; order and directions below are inferred from shared metabolites.

Reaction steps:
1. coenzyme A + valproate + ATP => valproyl-CoA + diphosphate + AMP (EC 6.2.1.2; RXN-21763)
   enzyme: valproyl-coenzyme A synthetase, gene not recorded
2. valproyl-CoA + an oxidized electron-transfer flavoprotein + H+ => (2E)-2-propylpent-2-enoyl-CoA + a reduced electron-transfer flavoprotein (EC 1.3.8.5; RXN-21765)
   enzyme: valproyl-CoA dehydrogenase, gene not recorded
3. (2E)-2-propylpent-2-enoyl-CoA + H2O <=> (3S)-3-hydroxy-2-propylpentanoyl-CoA (EC 4.2.1.17; RXN-21766)
   enzyme: (2E)-propylpent-2-enoyl-CoA hydratase, gene not recorded
4. (3S)-3-hydroxy-2-propylpentanoyl-CoA + NAD+ => 3-oxo-2-propylpentanoyl-CoA + NADH + H+ (EC 1.1.1.35; RXN-21767)
   no enzyme is linked to this step in the database
5. 3-oxo-2-propylpentanoyl-CoA + coenzyme A => pentanoyl-CoA + propanoyl-CoA (EC 2.3.1.16; RXN-21768)
   no enzyme is linked to this step in the database
6. pentanoyl-CoA + an oxidized electron-transfer flavoprotein + H+ => 2-pentenoyl-CoA + a reduced electron-transfer flavoprotein (EC 1.3.8.1; RXN-21769)
   enzyme: short-chain acyl-CoA dehydrogenase, gene not recorded
7. 2-pentenoyl-CoA + H2O => (3S)-3-hydroxypentanoyl-CoA (RXN-21770)
   enzyme: pentenoyl-CoA hydratase, gene not recorded
8. (3S)-3-hydroxypentanoyl-CoA + NAD+ => 3-oxopentanoyl-CoA + NADH + H+ (EC 1.1.1.35; RXN-21771)
   enzyme: (3S)-3-hydroxyacyl-CoA dehydrogenase (medium- and short-chain 3-hydroxyacyl-CoA dehydrogenase), gene not recorded
9. propanoyl-CoA + acetyl-CoA <=> 3-oxopentanoyl-CoA + coenzyme A (EC 2.3.1.9, 2.3.1.16; RXN-12561)
   enzyme: 3-oxopantanoyl-CoA thiolase [Pseudomonas putida], encoded by fadA (PP_2137)
   enzyme: β-ketovaleryl-CoA thiolase [Cupriavidus necator], encoded by bktB (H16_A1445)
   follows step 5

Genes (2): fadA, bktB

Identifier: PWY-8182
Synonyms: valproate β-oxidation; valproic acid degradation; valproate degradation
Pathway class: Fatty Acid Degradation
Expected taxonomic range: Metazoa
